Enzyme: tetracycline 7-halogenase
EC 1.14.19.49
Class: Oxidoreductases > Acting on paired donors, with incorporation or reduction of molecular oxygen > With oxidation of a pair of donors resulting in the reduction of O2 to two molecules of water
Systematic name: tetracycline:FADH2 oxidoreductase (7-halogenating)
Also called: ctcP (gene name)

Reaction:
* tetracycline + FADH2 + chloride + O2 + H+ = 7-chlorotetracycline + FAD + 2 H2O

Reactions in KEGG:
* Tetracycline + FADH2 + Cl- + Oxygen + H+ <=> Chlortetracycline + FAD + 2 H2O (R11478)

Substrates:
* tetracycline; FADH2; chloride; O2; H+

Products:
* 7-chlorotetracycline; FAD; H2O

Pathways:
* Tetracycline biosynthesis (map00253)
* Biosynthesis of type II polyketide products (map01057)
* Metabolic pathways (map01100)
* Biosynthesis of secondary metabolites (map01110)

Comment:
* The enzyme, characterized from the bacterium Streptomyces aureofaciens, is a member of the flavin-dependent halogenase family. The enzyme forms a lysine chloramine intermediate on an internal lysine residue before transferring the chlorine to the substrate. It is stereo-selective for the 4S (natural) isomer of tetracycline. FADH2 is provided by a dedicated EC 1.5.1.36, flavin reductase (NADH).

Orthologs:
* tetracycline 7-halogenase / FADH2 O2-dependent halogenase (ctcP, cts4, K14257)

History:
* EC 1.14.19.49 created 2016

References:
* Dairi T et al. Cloning and nucleotide sequence of the gene responsible for chlorination of tetracycline. Biosci Biotechnol Biochem 59:1099-106 (1995) PMID:7612997
* Zhu T et al. Deciphering and engineering of the final step halogenase for improved chlortetracycline biosynthesis in industrial Streptomyces aureofaciens. Metab Eng 19:69-78 (2013) PMID:23800859
